B-lymphocytes
Organism: Homo sapiens
Source: UniProt tissue, tissue

Members (20):
- BTK, CD22, CD300C, CD302, CD37, CLEC16A, CLEC2A, CLEC2D, FCRLB, GIMAP4, GIMAP5, GPR84, HVCN1, KMT2A, LCP1, LRRC25, NIBAN3, SLAMF6, VIM, WHR1